Regulon: ttdR regulon
Organism: Escherichia coli K-12 MG1655
Source: CoryneRegNet 7
Regulator gene: b3060, DNA-binding transcriptional activator Dan

Activated targets (4):
Operon starting at b3061
  - ttdA (b3061), L(+)-tartrate dehydratase subunit alpha: site GTTAATT and GTTGATT and GTGTATT and ATTCATT, experimental (RegulonDB)
  - ttdT (b3063), L-tartrate:succinate antiporter: experimental (RegulonDB)
  - ttdB (b3062), L(+)-tartrate dehydratase subunit beta: experimental (RegulonDB)
- ttdR (b3060), DNA-binding transcriptional activator Dan: experimental (RegulonDB)
